Hydrolase YafV (yafV, b0219, UniProt Q47679)

Organism: Escherichia coli K-12 MG1655
EC: 3.5.1.3
General function: nitrogen compound metabolic process

Gene Ontology:
Function: hydrolase activity, acting on carbon-nitrogen (but not peptide) bonds; nitrogen compound metabolic process